# DRIP1 (DREB2A-interacting protein 1)

Organism: Arabidopsis thaliana
Source: UbiBrowser, known E3 ligase substrates

E3 family: RING

Substrates (1):
- DREB2A (DRE-binding protein 2A): PMID 22199232
